Biogenesis of miRNA
Role of MicroRNA-30c in cancer progression. Wenyan Han, et al. J Cancer. 2020;11(9):2593-2601. PMC7066027, F1

The biogenesis of miRNA. Note: Most miRNAs are transcribed by RNA polymerase II (RNA pol II) in the form of primary-miRNA (pri-miRNA), and then processed in the nucleus by Drosha andcleavaged to precursor miRNA (pre-miRNA). The pre-miRNA is further exported to the cytoplasm by exportin5 and further cleavaged by a complex containing Ago 2 and TRBP 2. The functional strand of mature miRNA is incorporated into the RNA-induced silencing complex (RISC). As a component of this complex, the mature miRNA regulates the expression oftarget genes by specifically binding to these complementary sequences in the 3'UTR or coding regions of target mRNA, leading to the mRNA degradation or translational repression. Alternatively, the mature miRNA induce the translational activation by specifically binding to the 5'UTR of target mRNA. In addition, miRNAs can be secreted through the exosomal pathway and regulate the gene expression of recipient cells.
